Text mining of the figure suggests these Homo sapiens genes: PEPC, MYB, PC, GCG

Caption: miR156-based regulation of SPL13 enhances photosynthesis, phenylpropanoid, and ABA biosynthesis in response to flooding. (A) Illustration of reduced Glycolysis and TCA cycle with an enhanced phenylpropanoid pathway in flood-stressed SPL13RNAi plants based on differentially expressed genes, (B) MapMan-based pathway analysis illustrating Photosystem I and II associated increased transcript abundance along with electron transport chain in miR156-A8 plants compared to WT plants during FS, (C) Total monomeric anthocyanin in Gallic acid equivalents, (D) enrichment of ABA biosynthesis in SPL13RNAi plants upon flooding. n = 3 biological replicates. Pathways in ‘A’ and ‘C’ were manually generated based on the KEGG pathway database (https://www.genome.jp/kegg/pathway.html) with permission and previous reports on glycolysis, phenylpropanoid, and carotenoid biosynthesis pathway. DEG corresponding to construct the phenylpropanoid and glycolysis pathway in ‘A’ are presented in Tables and , respectively. Values in ‘C’ are mean with ± SE.
Paper: Involvement of the miR156/SPL module in flooding response in Medicago sativa. Biruk A. Feyissa, et al. Sci Rep. 2021;11:3243. PMC7864954, F6
Pathway figure: miR156-based regulation of SPL13 enhances photosynthesis, phenylpropanoid, and ABA biosynthesis in response to flooding
